One subsystem of Dikicioglu2018 - Genome-scale metabolic model of Saccharomyces cerevisiae including comprehensive iron metabolism network (BioModels MODEL1709260000), a genome-scale metabolic model of Saccharomyces cerevisiae S288C: 18 reactions and 19 genes.
The model assigns no subsystems; reactions are grouped by the KEGG pathway of their KEGG reaction, so a group may be only a fragment of its pathway.

1. adenylosuccinate synthase
   GTP + IMP + L-aspartate -> adenylo-succinate + GDP + 2 H+ + phosphate  (cytoplasm)
   Genes: ADE12 [YNL220W]

2. adenylosuccinate lyase
   adenylo-succinate <-> AMP + fumarate  (cytoplasm)
   Genes: ADE13 [YLR359W]

3. argininosuccinate lyase
   (N(omega)-L-arginino)succinic acid <-> fumarate + L-arginine  (cytoplasm)
   Genes: ARG4 [YHR018C]

4. alanine glyoxylate aminotransferase
   glyoxylate + L-alanine -> L-glycine + pyruvate  (cytoplasm)
   Genes: AGX1 [YFL030W]

5. argininosuccinate synthase
   ATP + L-aspartate + L-citrulline <-> (N(omega)-L-arginino)succinic acid + AMP + diphosphate + H+  (cytoplasm)
   Genes: ARG1 [YOL058W]
   Evidence: PMID 35347

6. asparagine synthase (glutamine-hydrolysing)
   ATP + H2O + L-aspartate + L-glutamine -> AMP + diphosphate + H+ + L-asparagine + L-glutamate  (cytoplasm)
   Genes: ASN2 [YGR124W] or ASN1 [YPR145W]
   Evidence: PMID 9881155

7. aspartate transaminase
   2-oxoglutarate + L-aspartate <-> L-glutamate + oxaloacetate  (cytoplasm)
   Genes: AAT2 [YLR027C]
   Evidence: PMID 1859361

8. glutamate decarboxylase
   H+ + L-glutamate -> carbon dioxide + gamma-aminobutyrate  (cytoplasm)
   Genes: GAD1 [YMR250W]
   Evidence: PMID 11031268

9. 4-aminobutyrate transaminase
   2-oxoglutarate + gamma-aminobutyrate -> L-glutamate + succinic semialdehyde  (cytoplasm)
   Genes: UGA1 [YGR019W]
   Evidence: PMID 10590462

10. succinate-semialdehyde dehydrogenase (NADP)
   H2O + NADP(+) + succinic semialdehyde -> 2 H+ + NADPH + succinate  (cytoplasm)
   Genes: UGA2 [YBR006W]
   Evidence: PMID 11031268

11. aspartate transaminase
   2-oxoglutarate + L-aspartate <-> L-glutamate + oxaloacetate  (peroxisome)
   Genes: AAT2 [YLR027C]
   Evidence: PMID 9288922

12. carbamoyl-phosphate synthase (glutamine-hydrolysing)
   2 ATP + bicarbonate + H2O + L-glutamine -> 2 ADP + carbamoyl phosphate + 2 H+ + L-glutamate + phosphate  (cytoplasm)
   Genes: URA2 [YJL130C] or (CPA2 [YJR109C] and CPA1 [YOR303W])

13. aspartate carbamoyltransferase
   carbamoyl phosphate + L-aspartate -> H+ + N-carbamoyl-L-aspartate + phosphate  (cytoplasm)
   Genes: URA2 [YJL130C]

14. glutamine-fructose-6-phosphate transaminase
   D-fructose 6-phosphate + L-glutamine -> alpha-D-glucosamine 6-phosphate + L-glutamate  (cytoplasm)
   Genes: GFA1 [YKL104C]
   Evidence: PMID 2656689

15. phosphoribosylpyrophosphate amidotransferase
   H2O + L-glutamine + PRPP -> 5-phosphoribosylamine + diphosphate + L-glutamate  (cytoplasm)
   Genes: ADE4 [YMR300C]

16. aspartate transaminase
   L-glutamate + oxaloacetate -> 2-oxoglutarate + L-aspartate  (mitochondrion)
   Genes: AAT1 [YKL106W]
   Evidence: PMID 1482685

17. L-alanine transaminase
   2-oxoglutarate + L-alanine <-> L-glutamate + pyruvate  (mitochondrion)
   Genes: ALT1 [YLR089C]

18. glutamate synthase (NADH2)
   2-oxoglutarate + H+ + L-glutamine + NADH + 1e-17 Fe4S4 for non-mitochondrial holoproteins -> 2 L-glutamate + NAD + 1e-17 Fe4S4 for non-mitochondrial holoproteins  (cytoplasm)
   Genes: GLT1 [YDL171C]
   Evidence: PMID 9657994

Genes: UGA1, ADE13, ADE12, AGX1, ARG4, ARG1, ASN2, ASN1, URA2, AAT2, AAT1, CPA2, CPA1, GAD1, GLT1, GFA1, ALT1, ADE4, UGA2

Subsystem: Alanine, aspartate and glutamate metabolism